Reaction: (6S)-NADPHX (MNXM2897) = (6R)-NADPHX (MNXM6524)
Mass and charge balanced.

The same reaction in each source database:
- KEGG: (6R)-6beta-Hydroxy-1,4,5,6-tetrahydronicotinamide-adenine dinucleotide phosphate <=> (6S)-6beta-Hydroxy-1,4,5,6-tetrahydronicotinamide-adenine dinucleotide phosphate
- MetaCyc: (R)-NADPHX => (S)-NADPHX
- Rhea: (6R)-NADPHX = (6S)-NADPHX
- ModelSEED: (R)-NADPHX = (6S)-6-beta-Hydroxy-1,4,5,6-tetrahydronicotinamide-adenine dinucleotide 2'-phosphate

Names: (6R)-6beta-hydroxy-1,4,5,6-tetrahydronicotinamide-adenine-dinucleotide-phosphate 6-epimerase; RXN-13142.c; NAD(P)H-hydrate epimerase
EC numbers: 5.1.99.-; 5.1.99.6 (NAD(P)H-hydrate epimerase)
Source identifiers: KEGG R10281, MetaCyc RXN-13142, Rhea 32227, ModelSEED rxn23415
MetaNetX MNXR113638
